TYR-tRNAs (cpd28243) in ModelSEED biochemistry

formula C28H35N11O21P3R, charge -2; SMILES *OP(=O)(O)OC[C@H]1O[C@@H](n2ccc(N)nc2=O)[C@H](O)[C@@H]1OP(=O)([O-])OC[C@H]1O[C@@H](n2ccc(N)nc2=O)[C@H](O)[C@@H]1OP(=O)([O-])OC[C@H]1O[C@@H](n2cnc3c(N)ncnc32)[C@H](O)[C@@H]1O

Synonyms: a tRNATyr

MetaCyc TYR-tRNAs

Formed in:
- H+ + Charged-PHE-tRNAs + Charged-TYR-tRNAs <=> PHE-tRNAs + TYR-tRNAs + cyclo(L-phenylalanyl-L-tyrosyl) (rxn40515, EC 2.3.2.21)
- 2 Charged-TYR-tRNAs <=> 2 TYR-tRNAs + Cyclo(L-tyrosyl-L-tyrosyl) (rxn42797)
- H2O + D-tyrosyl-tRNA-Tyr <=> D-Tyrosine + TYR-tRNAs (rxn45976)
Consumed in:
- ATP + L-Tyrosine + TYR-tRNAs <=> PPi + AMP + H+ + Charged-TYR-tRNAs (rxn27399, EC 6.1.1.1)
- ATP + L-Tyrosine + TYR-tRNAs <=> PPi + AMP (rxn41935, EC 6.1.1.1)